Drug: Delamanid (JAN/USAN)
KEGG drug D09785
Also called: Deltyba (TN)

Properties
- Formula: C25H25F3N4O6
- Exact mass: 534.1726
- Mol weight: 534.4844

Efficacy
- Antibacterial (tuberculostatic), Mycolic acid biosynthesis inhibitor

Metabolism
- Enzyme: CYP3A4, CYP1A1, CYP2D6, CYP2E1

Class
- Antibacterial
- DG01966  Antitubercular
- Metabolizing enzyme substrate
- DG01891  CYP1A1 substrate
- DG01644  CYP2D6 substrate
- DG02855  CYP2E1 substrate
- DG01633  CYP3A/CYP3A4 substrate
- DG02913  CYP3A4 substrate

Classification
- Anatomical Therapeutic Chemical (ATC) classification > J ANTIINFECTIVES FOR SYSTEMIC USE > J04 ANTIMYCOBACTERIALS > J04A DRUGS FOR TREATMENT OF TUBERCULOSIS > J04AK Other drugs for treatment of tuberculosis > J04AK06 Delamanid
- Therapeutic category of drugs in Japan > 6  Agents against pathologic organisms and parasites > 62  Chemotherapeutics > 622  Tuberculosis preparations > 6222  Isoniazids
- Drug groups > Antibacterial > DG01966  Antitubercular
- Drug groups > Metabolizing enzyme substrate > DG01891  CYP1A1 substrate
- Drug groups > Metabolizing enzyme substrate > DG01644  CYP2D6 substrate
- Drug groups > Metabolizing enzyme substrate > DG02855  CYP2E1 substrate
- Drug groups > Metabolizing enzyme substrate > DG01633  CYP3A/CYP3A4 substrate > DG02913  CYP3A4 substrate
- Antimicrobials > Antibacterials > Other antibacterials > Mycolic acid biosynthesis inhibitor
- Antimicrobials abbreviations > Antibacterials > Other antibacterials > Mycolic acid biosynthesis inhibitor
- New drug approvals in Europe [br08329.html] > European public assessment reports (EPAR) authorised medicine
- New drug approvals in Japan [br08318.html] > Drugs with new active ingredients
- New drug approvals in the USA, Europe and Japan [br08328.html] > Approval dates by FDA, EMA and PMDA
- Drug metabolizing enzymes and transporters [br08309.html] > Drug metabolizing enzymes

Comment
- Treatment of tuberculosis
- Therapeutic category: 6222
- ATC code: J04AK06
- Product: D09785<JP>

Cross-references
- CAS: 681492-22-8
- PubChem: 124490525
- LigandBox: D09785
